Curated chemical-gene interactions, Comparative Toxicogenomics Database
Organism: Equus caballus

The compound results in increased expression of mRNA:
- IL10, IL6, TLR2, TNF (PMID 23840549)

The compound results in increased expression of protein:
- IL10, TNF (PMID 23840549)

The compound results in decreased expression of mRNA:
- TLR9 (PMID 23840549)

Interactions in context:
- [the compound co-treated with lipopolysaccharide, Escherichia coli O111 B4] results in increased expression of IL10 mRNA (PMID 23840549)
- [the compound co-treated with lipopolysaccharide, Escherichia coli O111 B4] results in increased expression of IL10 protein (PMID 23840549)
- [the compound co-treated with lipopolysaccharide, Escherichia coli O111 B4] results in increased expression of IL6 mRNA (PMID 23840549)
- [the compound co-treated with lipopolysaccharide, Escherichia coli O111 B4] results in increased expression of TLR2 mRNA (PMID 23840549)
- [the compound co-treated with lipopolysaccharide, Escherichia coli O111 B4] results in decreased expression of TLR9 mRNA (PMID 23840549)
- [the compound co-treated with lipopolysaccharide, Escherichia coli O111 B4] results in increased expression of TNF mRNA (PMID 23840549)
- [the compound co-treated with lipopolysaccharide, Escherichia coli O111 B4] results in increased expression of TNF protein (PMID 23840549)

Compound: Pam(3)CSK(4) peptide (MeSH C508075)
